Reaction: Lecithin (MNXM1107699) + all-trans-retinol (MNXM1363773) = Retinyl ester (MNXM728436) + 3-Lysolecithin (MNXM733538)
Not balanced or not checked.

The same reaction in each source database:
- ModelSEED: Retinol + Lecithin = 3-Lysolecithin + Retinyl ester

Names: phosphatidylcholine:retinol O-acyltransferase; R08387; phosphatidylcholine--retinol O-acyltransferase
EC numbers: 2.3.1.135 (phosphatidylcholine--retinol O-acyltransferase)
Source identifiers: ModelSEED rxn11897
MetaNetX MNXR150238
